istiratumab
Type: antibody

Targets:
1. erb-b2 receptor tyrosine kinase 3 [ERBB3] (antibody, binding, selective; pKd 9.0; human; PMID 24282274)
2. Insulin-like growth factor I receptor [IGF1R] (antibody, binding, selective; pKd 9.0; human; PMID 24282274)